Class: enzyme

Ligands:
1. 4-acryloylphenol (inhibitor, inhibition; pIC50 6.5; human; PMID 16290145)

Target: aldehyde dehydrogenase 5 family member A1
Family: GABA turnover
Genes: human ALDH5A1; mouse Aldh5a1; rat Aldh5a1